RHEA:57980: ginsenoside 20-O-glucosyltransferase

Enzyme classification: EC 2.4.1.363, ginsenoside 20-O-glucosyltransferase
Equation: (20S)-protopanaxatriol + UDP-alpha-D-glucose = (20S)-ginsenoside F1 + UDP + H(+)
Participants:
- (20S)-protopanaxatriol [protopanaxatriol]: CHEBI:75951; formula C30H52O4, charge 0; SMILES CC(C)=CCC[C@](C)(O)[C@H]1CC[C@]2(C)[C@@H]1[C@H](O)C[C@@H]1[C@@]3(C)CC[C@H](O)C(C)(C)[C@@H]3[C@@H](O)C[C@]12C
- UDP-alpha-D-glucose [UDP-α-D-glucose(2−)]: CHEBI:58885; formula C15H22N2O17P2, charge -2; SMILES O=c1ccn([C@@H]2O[C@H](COP(=O)([O-])OP(=O)([O-])O[C@H]3O[C@H](CO)[C@@H](O)[C@H](O)[C@H]3O)[C@@H](O)[C@H]2O)c(=O)[nH]1
- (20S)-ginsenoside F1 [ginsenoside F1]: CHEBI:77150; formula C36H62O9, charge 0; SMILES CC(C)=CCC[C@](C)(O[C@@H]1O[C@H](CO)[C@@H](O)[C@H](O)[C@H]1O)[C@H]1CC[C@]2(C)[C@@H]1[C@H](O)C[C@@H]1[C@@]3(C)CC[C@H](O)C(C)(C)[C@@H]3[C@@H](O)C[C@]12C
- UDP [UDP(3−)]: CHEBI:58223; formula C9H11N2O12P2, charge -3; SMILES O=c1ccn([C@@H]2O[C@H](COP(=O)([O-])OP(=O)([O-])[O-])[C@@H](O)[C@H]2O)c(=O)[nH]1
- H(+) [hydron]: CHEBI:15378; formula H, charge 1; SMILES [H+]
Reaction SMILES (left to right): [H][C@]12C[C@@H](O)[C@]3([H])[C@@]([H])([C@@](C)(O)CCC=C(C)C)CC[C@@]3(C)[C@]1(C)C[C@H](O)[C@@]1([H])C(C)(C)[C@@H](O)CC[C@]21C.O=C1C=CN([C@@H]2O[C@H](COP(=O)([O-])OP(=O)([O-])O[C@H]3O[C@H](CO)[C@@H](O)[C@H](O)[C@H]3O)[C@@H](O)[C@H]2O)C(=O)N1>>[H][C@]12C[C@@H](O)[C@]3([H])[C@@]([H])([C@](C)(CCC=C(C)C)O[C@@H]4O[C@H](CO)[C@@H](O)[C@H](O)[C@H]4O)CC[C@@]3(C)[C@]1(C)C[C@H](O)[C@@]1([H])C(C)(C)[C@@H](O)CC[C@]21C.O=C1C=CN([C@@H]2O[C@H](COP(=O)([O-])OP(=O)([O-])[O-])[C@@H](O)[C@H]2O)C(=O)N1.[H+]
Status: approved, chemically balanced.
Cross-references: MetaCyc RXN-14979

Enzymes curated in Swiss-Prot (2 proteins, 1 organisms):
- Panax ginseng (Korean ginseng): UGT1, UDP-glycosyltransferase 1 (A0A068J840; physiological direction left-to-right; experimental; PMID:26032089); UGT101, UDP-glycosyltransferase 101 (A0A0K0PVM5; physiological direction left-to-right; experimental; PMID:26032089)

Literature: PMID:24603359, PMID:26032089
